MNXR164631: reaction in the MetaNetX namespace

Reaction: NADH + H(+) + a PrdC protein with a selenide-sulfide bridge = a PrdC protein with thiol/selenol residues + NAD(+)
Mass and charge balanced.
Compounds:
- NADH (MNXM10; chebi:57945), C21H27N7O14P2, charge -2, SMILES NC(=O)C1=CN([C@@H]2O[C@H](COP(=O)([O-])OP(=O)([O-])OC[C@H]3O[C@@H](N4C=NC5=C4N=CN=C5N)[C@H](O)[C@@H]3O)[C@@H](O)[C@H]2O)C=CC1
- H(+) (MNXM1; mnx:PROTON), H, charge 1, SMILES [H+]
- a PrdC protein with a selenide-sulfide bridge (MNXM743974; metacycM:Oxidized-PrdC-Proteins), C6H8N2O4SSe*4, charge 0, SMILES [*]N[C@H]1CS[Se]C[C@@H](C(=O)O[*])N[*][*]OC1=O
- a PrdC protein with thiol/selenol residues (MNXM744040; metacycM:Reduced-PrdC-Proteins), C6H10N2O4SSe*4, charge 0, SMILES [*]N[C@@H](CS)C(=O)O[*][*]N[C@@H](C[SeH])C(=O)O[*]
- NAD(+) (MNXM8; chebi:57540), C21H26N7O14P2, charge -1, SMILES NC(=O)C1=CC=C[N+]([C@@H]2O[C@H](COP(=O)([O-])OP(=O)([O-])OC[C@H]3O[C@@H](N4C=NC5=C4N=CN=C5N)[C@H](O)[C@@H]3O)[C@@H](O)[C@H]2O)=C1

The same reaction in each source database:
- MetaCyc RXN-20164: a PrdC protein with thiol/selenol residues + NAD+ <= a PrdC protein with a selenide-sulfide bridge + NADH + H+
